MNXR177543: RXN-9670.c

Reaction: (9Z)-octadecenoyl-CoA (MNXM1364155) + lipids (MNXM96591) = a (9Z)-octadecenoyl-containing glycerolipid (MNXM65474) + CoA (MNXM727276)
Not balanced or not checked.
Compounds:
- (9Z)-octadecenoyl-CoA (MNXM1364155; chebi:57387), C39H64N7O17P3S, charge -4, SMILES CCCCCCCC/C=C\CCCCCCCC(=O)SCCNC(=O)CCNC(=O)[C@H](O)C(C)(C)COP(=O)([O-])OP(=O)([O-])OC[C@H]1O[C@@H](N2C=NC3=C2N=CN=C3N)[C@H](O)[C@@H]1OP(=O)([O-])[O-]
- lipids (MNXM96591; seedM:cpd16817)
- a (9Z)-octadecenoyl-containing glycerolipid (MNXM65474; chebi:88240), C18H33O*, charge 0, SMILES [*]C(=O)CCCCCCC/C=C\CCCCCCCC
- CoA (MNXM727276; chebi:57287), C21H32N7O16P3S, charge -4, SMILES CC(C)(COP(=O)([O-])OP(=O)([O-])OC[C@H]1O[C@@H](N2C=NC3=C2N=CN=C3N)[C@H](O)[C@@H]1OP(=O)([O-])[O-])[C@@H](O)C(=O)NCCC(=O)NCCS

The same reaction in each source database:
- ModelSEED rxn25761 (RXN-9670.c): cis-octadec-9-enoyl-coa + Lipids = CoA + Oleoyl-groups
